Relations of Homo sapiens GABRB2 in Comparative Toxicogenomics Database, through Pathway Commons
This database curates links between chemicals and genes. Its gene-to-gene pairs are inferred by rule, often only because both genes are linked to the same chemical, so the cited papers may not show a direct effect.

GABRB2 has its expression controlled by NOG [PMID 27188386].
GABRB2 has its state changed by ABAT [PMID 11137757, 11812690, 12939268, 14637376, 18275132, 20819908 and 6 more]; AHR [PMID 20819908, 23528250]; AKR1C3 [PMID 25463305, 29038840]; ESR1 [PMID 11137757, 11812690, 12939268, 14637376, 18275132, 19211896 and 7 more]; GABRA5 [PMID 10987858]; GAD1 [PMID 9634146, 11137757, 11812690, 11875278, 12376704, 12939268 and 11 more]; SLC6A1 [PMID 11137757, 11812690, 12939268, 14637376, 15981712, 18275132 and 9 more]; SLC6A11 [PMID 11137757, 11812690, 12939268, 14637376, 18275132, 20819908 and 7 more]; SLC6A13 [PMID 11137757, 11812690, 12939268, 14637376, 18275132, 20819908 and 7 more]; SRD5A1 [PMID 12957225, 25463305, 29038840].
GABRB2 is affected by (+)-beta-thujone [PMID 15588619]; 1-(2-methoxyphenyl)piperazine [PMID 26344803]; 1-(3-(trifluoromethyl)phenyl)piperazine [PMID 26344803]; 1-(3-chlorophenyl)piperazine [PMID 23266428, 26344803]; 1-benzylpiperazine [PMID 26344803]; 2,2',4,4',5,5'-hexachlorobiphenyl [PMID 20819908]; 2,2',4,4'-tetrachlorobiphenyl [PMID 20861069]; 2,2',5,5'-tetrachlorobiphenyl; 3,3',5,5'-tetrabromobisphenol A [PMID 22547355]; 3,4-Methylenedioxyamphetamine [PMID 23266428]; 3,4-methylenedioxymethamphetamine [PMID 23266428]; 3alpha-hydroxy-5beta-pregnan-20-one [PMID 29038840]; 4-ethyl-4-methylpiperidine-2,6-dione [PMID 19244096]; Camphor [PMID 15588619]; Resveratrol [PMID 23557933]; aflatoxin B1 [PMID 27153756]; all-trans-retinoic acid [PMID 21934132]; benzo[a]pyrene [PMID 27901495]; bicuculline [PMID 29038840]; bromoform; butan-1-ol [PMID 11137757]; carbamazepine [PMID 25979313]; carisoprodol; carvone [PMID 15588619]; cocaine [PMID 23266428].
GABRB2 is affected by delta-hexachlorocyclohexane [PMID 11156579]; diazepam [PMID 26344803, 29038840]; dieldrin [PMID 14637376]; dorsomorphin [PMID 27188386]; doxorubicin [PMID 25529476, 29803840]; entinostat [PMID 27188386]; felbamate [PMID 17056029]; fipronil [PMID 29038840]; flame retardant [PMID 22547355]; gamma-aminobutyric acid [PMID 8161449, 12939268, 14637376, 18275132, 20861069, 22547355 and 4 more]; hexachlorocyclohexane [PMID 14637376]; menthone [PMID 15588619]; mercury dibromide [PMID 26272509, 27188386]; nickel atom [PMID 25583101]; panobinostat [PMID 26272509, 27188386]; pentetrazol [PMID 14637376]; picrotoxin [PMID 14637376]; picrotoxinin [PMID 29038840]; polychlorobiphenyl; propofol [PMID 29038840]; tert-Butylbicyclophosphorothionate [PMID 14637376]; trichostatin A [PMID 24935251, 26272509, 27188386]; triclosan [PMID 30510588]; urethane [PMID 11812690]; valproic acid [PMID 23179753, 24383497, 24935251, 25979313, 26272509, 27188386].
GABRB2 is affected by vorinostat [PMID 26272509, 27188386].
GABRB2 is in a complex with GABRA1 [PMID 11992121, 14681455, 18790874, 27493204]; GABRA2; GABRA4 [PMID 14681455, 18790874]; GABRA6 [PMID 14681455, 18790874, 28528665]; GABRG2 [PMID 11992121, 14681455, 18790874, 27493204].